Reaction: glycine [side 1] + L-isoleucine [side 2] = glycine [side 2] + L-isoleucine [side 1]
Mass and charge balanced. Transport between compartments.
Compounds:
- glycine (MNXM29; chebi:57305), C2H5NO2, charge 0, SMILES [NH3+]CC(=O)[O-]
- L-isoleucine (MNXM728337; chebi:58045), C6H13NO2, charge 0, SMILES CC[C@H](C)[C@H]([NH3+])C(=O)[O-]

The same reaction in each source database:
- BiGG: Glycine [cytosol] + L-Isoleucine [extracellular] = L-Isoleucine [cytosol] + Glycine [extracellular]
- VMH: Glycine [extracellular] + L-isoleucine [cytosol] => Glycine [cytosol] + L-isoleucine [extracellular]

Names: Amino Acid-Polyamine-Organocation (APC)
EC numbers: 2.A.3.8.1
Source identifiers: BiGG r1557, VMH r1557
MetaNetX MNXR105515
